MNXR159048: Acetyl CoA C acyltransferase 3 oxophenylbutyryl CoA

Reaction: 3 Oxophenylbutanoyl CoA (MNXM1091903) + CoA (MNXM727276) = acetyl-CoA (MNXM1104266) + phenylacetyl-CoA (MNXM1104563)
Not balanced or not checked.
Compounds:
- 3 Oxophenylbutanoyl CoA (MNXM1091903; biggM:3opbcoa)
- CoA (MNXM727276; chebi:57287), C21H32N7O16P3S, charge -4, SMILES CC(C)(COP(=O)([O-])OP(=O)([O-])OC[C@H]1O[C@@H](N2C=NC3=C2N=CN=C3N)[C@H](O)[C@@H]1OP(=O)([O-])[O-])[C@@H](O)C(=O)NCCC(=O)NCCS
- acetyl-CoA (MNXM1104266; chebi:57288), C23H34N7O17P3S, charge -4, SMILES CC(=O)SCCNC(=O)CCNC(=O)[C@H](O)C(C)(C)COP(=O)([O-])OP(=O)([O-])OC[C@H]1O[C@@H](N2C=NC3=C2N=CN=C3N)[C@H](O)[C@@H]1OP(=O)([O-])[O-]
- phenylacetyl-CoA (MNXM1104563; chebi:57390), C29H38N7O17P3S, charge -4, SMILES CC(C)(COP(=O)([O-])OP(=O)([O-])OC[C@H]1O[C@@H](N2C=NC3=C2N=CN=C3N)[C@H](O)[C@@H]1OP(=O)([O-])[O-])[C@@H](O)C(=O)NCCC(=O)NCCSC(=O)CC1=CC=CC=C1

The same reaction in each source database:
- BiGG KAT18 (Acetyl CoA C acyltransferase 3 oxophenylbutyryl CoA): Acetyl-CoA + Phenylacetyl-CoA = Coenzyme A + 3 Oxophenylbutanoyl CoA
